MAG: pathway-derived functional interactions
Reactome functional interaction network. Organism: Homo sapiens.

- MAG is functionally linked, without direction, to [same complex, shared input] ARHGDIA, BSG, LINGO1, NGFR, RHOA.
- MAG is functionally linked, without direction, to [shared input] RTN4R.